Mitochondrial dysfunction and insulin resistance: an update.
Mitochondrial dysfunction and insulin resistance: an update. Magdalene K Montgomery, et al. Endocr Connect. 2015 Mar 1;4(1):R1-R15. PMC4261703, F2

Mitochondrial dysfunction includes a reduction in mitochondrial content and mitochondrial biogenesis, and/or a decrease in the expression of mitochondrial oxidative proteins, such as complexes of the electron transport chain (ETC), with all those changes likely leading to decreased substrate oxidation (A). A diminished electron flow through the ETC can subsequently cause electron leakage and superoxide generation, followed by oxidative stress and damage. In a healthy environment, mitochondria can respond to damage through mitophagy pathways (removal of damaged mitochondria, preventing cell death), or in the case of high cellular stress, with apoptosis (B), both aggravating the decrease in substrate utilisation, and all up leading to increased lipid accumulation (C). Active lipid intermediates, such as diacylglycerols (DAG) and ceramide (CER) then cause inhibition of the insulin signalling pathway.

Possible Homo sapiens genes, matched automatically to the figure's text: PRKD3, WDTC1, PPARGC1A, IRS1, IRS4, PRKCE, PRKCI, PRKCH, AKT3, AKT1, PRKCB, AKT2, PRKCD, PRKCA, PRKCG, PRKCZ, IRS2, PRKCQ
